GPCRs, class C metabotropic glutamate, pheromone
Bos taurus pathway, WikiPathways WP1051
This pathway was inferred from Homo sapiens pathway WP501 with a 93.0% conversion rate.
Classified as: G protein mediated signaling pathway

This pathway was created using the GPCRDB (Horn et al., 1998), http://www.gpcr.org/7tm/ (originally at http://www.cmbi.kun.nl/7tm/). The groupings are based on the GPCR phylogenetic tree available from the GPCRDB and the training sets used by Karchin et al. (Bioinformatics, 2002, pg. 147-159). The labels indicate children and grandchildren of the various classes of GPCRs as described by these references.


Also drawn, without a connecting line: Group object (GRM1, GRM5, GRM2, GRM3, GRM8, GRM4, GRM7, GRM6); Group object (GPRC5D, GPRC5C, GPRC5B, GPRC5A); Group object (GABBR1, GABBR2); CASR

Members (15): GRM1, GRM5, GRM2, GRM3, GRM8, GRM4, GRM7, GRM6, CASR, GABBR1, GABBR2, GPRC5D, GPRC5C, GPRC5B, GPRC5A

Diagram labels: GABA-B; Metabotropic glutamate; Orphan GPRC5; Metabotropic glutamate other
References:
- Horn F et al. (1998) GPCRDB: an information system for G protein-coupled receptors. Nucleic Acids Res. PMID 9399852
- Karchin R et al. (2002) Classifying G-protein coupled receptors with support vector machines. Bioinformatics. PMID 11836223